Deadenylation of mRNA

Organism: Homo sapiens
Source: Reactome R-HSA-429947; GO: nuclear-transcribed mRNA poly(A) tail shortening (GO:0000289)

Deadenylation of mRNA proceeds in two steps. According to current models, in the first step the poly(A) tail is shortened from about 200 adenosine residues to about 80 residues by the PAN2-PAN3 complex. In the second step the poly(A) tail is further shortened to 10-15 residues by either the CCR4-NOT complex or by the PARN exoribonuclease. How a particular mRNA is targeted to CCR4-NOT or PARN is unknown.
A number of other deadenylase enzymes can be identified in genomic searches. One particularly interesting one is nocturin, a protein that is related to the CCR-1 deadenylase and plays a role in circadian rhythms.
There is also evidence for networking between deadenylation and other aspects of gene expression. CCR4-NOT, for example, is known to be a transcription factor. PARN is part of a complex that regulates poly(A) tail length and hence translation in developing oocytes.
Evidence (PubMed): 18608124, 14749774, 16141059, 15475613, 11283721, 17245413, 19239894, 17052452

Parent pathway: Deadenylation-dependent mRNA decay

Steps in order:

Step 1. PAN2-PAN3 complex partially deadenylates mRNA
Inputs: H2O + Translatable mRNA Complex
Outputs: AMP + Partially Deadenylated mRNA Complex
Takes place in: cytosol
Catalyst: hPAN Complex, poly(A)-specific ribonuclease activity (active unit: PAN2) (EC 3.1.13.4)
The PAN2-PAN3 exoribonuclease complex hydrolyzes the poly(A) tail of a mRNA, shortening the tail from about 200 adenosine residues to about 80 adenosine residues and yielding adenosine 5'-monophosphate. PAN2 is the exoribonuclease component of the complex; PAN3 is required for cellular localization. The poly(A)-binding protein (PABP) interacts with PAN3 and recruits the PAN2-PAN3 complex to mRNA.
Where:
  Translatable mRNA Complex = complex of PABPC1, eIF4A, EIF4G1, mature mRNA (eukaryotic, capped and polyadenylated), PAIP1, eIF4B, eIF4E
  eIF4A = any of EIF4A1, EIF4A2, EIF4A3(2-411)
  Partially Deadenylated mRNA Complex = complex of PABPC1, mature mRNA (eukaryotic, capped and partially deadenylated), eIF4A, EIF4G1, PAIP1, eIF4B, eIF4E
  hPAN Complex = complex of PAN2, PAN3
Evidence (PubMed): 14749774, 18625844, 17595167, 16284618, 16141059, 15475613, 11283721, 17245413, 19239894, 14583602
Follows, from another pathway: Release from the NPC and Disassembly of the mRNP (in Transport of Mature mRNA derived from an Intron-Containing Transcript)
Followed by: step 4, step 2, step 3

Step 2. TUT4,TUT7 oligouridylate mRNA
Inputs: Partially Deadenylated mRNA Complex + UTP
Outputs: Uridylated partially Deadenylated mRNA Complex + PPi
Takes place in: cytosol
Catalyst: TUT4,TUT7, RNA uridylyltransferase activity (EC 2.7.7.52)
Uridylyltransferases mediate the terminal uridylation of mRNAs, RISC-cleaved transcripts and of various non-coding RNAs including miRNAs and their precursors mRNAs (Scott and Norbury 2013, Lee et al. 2014, Munoz-Tello et al. 2015, Scheer et al. 2016).
TUT4 and TUT7 (ZCCHC11, ZCCHC6) are mRNA uridylation enzymes that can act on the majority of mammalian mRNAs (Lim et al. 2014). More than 85% of mRNAs are uridylated at a frequency of higher than 1% in NIH 3T3 and HeLa cells (Chang et al. 2014). Uridylated tails were found mainly on mRNAs with polyA tails of less than 25 nucleotides, suggesting that uridylation may occur after deadenylation. There was a negative correlation between uridylation frequency and mRNA half‑life, suggesting a role of uridylation in general mRNA decay (Lim et al. 2014). TUT4 and TUT7 (ZCCHC11, ZCCHC6) also uridylate replication-dependent histone mRNAs, which are not polyadenylated, to facilitate their degradation (Lackey et al 2016, Schmidt et al. 2011, Mullen & Marzluff 2008, Hoefig et al. 2013, Slevin et al. 2014). TUT4 and TUT7 also uridylate miRNAs and their precursors (Thornton et al. 2014, Lee et al. 2014, Ha & Kim 2014). Mono-uridylation of pre-miRNA facilitates miRNA processing, while polyuridylation of pre-miRNA triggers their degradation (Heo et al. 2012).
TUT4 and TUT7 are expressed during zygotic genome activation and uridylate the 3' ends of specific maternal mRNAs thereby targeting those mRNAs for degradation (inferred from mouse zygotes in Zhao et al. 2022). PABPN1L binds the terminal oligouridylate and recruits DIS3L2, a 3'-5' exoribonuclease (inferred from mouse zygotes in Zhao et al. 2022).
Where:
  Uridylated partially Deadenylated mRNA Complex = complex of PABPC1, eIF4A, EIF4G1, Uridylated mRNA, PAIP1, eIF4B, eIF4E
  Uridylated mRNA = complex of mature mRNA (eukaryotic, capped and partially deadenylated), uridine residue
  TUT4,TUT7 = any of TUT7, TUT4
Evidence (PubMed): 23063654, 24582499, 27592415, 25480299, 26078976, 21051505, 34904664, 23385389, 25027649, 25223788, 18172165, 27609902, 25171402, 24656133, 15528436, 23202588
Follows, from another pathway: Expression of TUT4 in the embryo (in Zygotic genome activation (ZGA)); Expression of TUT7 in the embryo (in Zygotic genome activation (ZGA))
Leads on, in another pathway, to: PABPN1 binds oligouridylated mRNA (in Z-decay: degradation of maternal mRNAs by zygotically expressed factors)

Step 3. PARN deadenylates mRNA
Inputs: Partially Deadenylated mRNA Complex + H2O
Outputs: PABPC1 + AMP + eIF4A + EIF4G1 + mature mRNA (eukaryotic, capped and deadenylated) + PAIP1 + eIF4B + eIF4E
Takes place in: cytosol
Catalyst: PARN homodimer, poly(A)-specific ribonuclease activity (EC 3.1.13.4)
The PARN exoribonuclease hydrolyzes adenosine residues at the 3' ends of polyadenylated mRNA, shortening the poly(A) tail from about 80 adenosine residues to about 10-15 residues and yielding adenosine 5'-monophosphate. PARN interacts simultaneously with the poly(A) tail and with the 7-methylguanosine cap of the mRNA, therefore it is believed that PARN displaces the eIF4F cap-binding complex. The trigger for deadenylation by PARN is unknown. PARN is also part of a complex that regulates poly(A) tail length and hence translation in developing oocytes.
Where:
  PARN homodimer = complex of 2 PARN
Evidence (PubMed): 10882133, 14749774, 16141059, 15475613, 1355481, 11283721, 9099687, 17245413, 19239894, 17052452
Leads on, in another pathway, to: Lsm1-7 Complex binds deadenylated mRNA (in mRNA decay by 5' to 3' exoribonuclease); Exosome Complex hydrolyzes mRNA by 3' to 5' exoribonuclease digestion (in mRNA decay by 3' to 5' exoribonuclease)

Step 4. CCR4-NOT complex deadenylates mRNA
Inputs: Partially Deadenylated mRNA Complex + H2O
Outputs: PABPC1 + AMP + eIF4A + EIF4G1 + mature mRNA (eukaryotic, capped and deadenylated) + PAIP1 + eIF4B + eIF4E
Takes place in: cytosol
Catalyst: CCR4-NOT Complex, poly(A)-specific ribonuclease activity (active unit: CNOT6 or CNOT6L) (EC 3.1.13.4)
The CCR4-NOT complex hydrolyzes adenosine residues at the 3' end of polyadenylated mRNA, shortening the number of adenosine residues to about 10-15 residues and yielding adenosine 5'-monophosphate. CNOT6 and CNOT6L are the exoribonucleases responsible for hydrolysis. Activity of the CCR4-NOT complex is inhibited by PABP bound to the poly(A) tail of the mRNA. The trigger for activation of deadenylation by the CCR4-NOT complex is unknown. Complexes containing CNOT7 rather than CNOT8 appear to be responsible for cytoplasmic mRNA decay.
Where:
  CCR4-NOT Complex = complex of CNOT2, CNOT1, TNKS1BP1 (CNOT12), CNOT6 or CNOT6L, CNOT4, CNOT3, CNOT7 or CNOT8, CNOT10, RQCD1 (CNOT9), CNOT11
  CNOT6 or CNOT6L = any of CNOT6, CNOT6L
  CNOT7 or CNOT8 = any of CNOT7, CNOT8
Evidence (PubMed): 14749774, 11889047, 10637334, 18625844, 19558367, 16284618, 16141059, 15475613, 11283721, 17245413, 19239894
Leads on, in another pathway, to: Lsm1-7 Complex binds deadenylated mRNA (in mRNA decay by 5' to 3' exoribonuclease); Exosome Complex hydrolyzes mRNA by 3' to 5' exoribonuclease digestion (in mRNA decay by 3' to 5' exoribonuclease)

Members (25): CNOT1, CNOT10, CNOT11, CNOT12, CNOT2, CNOT3, CNOT4, CNOT6, CNOT6L, CNOT7, CNOT8, CNOT9, EIF4A1, EIF4A2, EIF4A3, EIF4B, EIF4E, EIF4G1, PABPC1, PAIP1, PAN2, PAN3, PARN, TUT4, TUT7